# (GlcN)1 (Ino(acyl)-P)1 (Man)3 (EtN)2 (P)2
KEGG glycan G13044

[Properties]
  Composition: (GlcN)1 (Ino(acyl)-P)1 (Man)3 (EtN)2 (P)2

[Reactions]
  Phosphatidylethanolamine + G00149 <=> 1,2-Diacyl-sn-glycerol + G13044 (R08107, EC 2.7.-.-)
  Phosphatidylethanolamine + G13044 <=> 1,2-Diacyl-sn-glycerol + G13152 (R12702, EC 2.7.-.-)

[Pathways]
  Glycosylphosphatidylinositol (GPI)-anchor biosynthesis (map00563)
  Metabolic pathways (map01100)

[Modules]
  GPI-anchor biosynthesis, core oligosaccharide (M00065)

[Cross-references]
  GlyTouCan: G48973LI
  JCGGDB: JCGG-STR016160
